Organism: Shewanella sp. (strain ANA-3)

Member: 2-dehydro-3-deoxyphosphooctonate aldolase, gene kdsA (Shewana3_0775), UniProt A0KT94, EC 2.5.1.55
  D-arabinose 5-phosphate + phosphoenolpyruvate + H2O = 3-deoxy-alpha-D-manno-2-octulosonate-8-phosphate + phosphate [RHEA:14053]
  Location: Cytoplasm
  Evidence for the pathway: by sequence model
Member: 8-amino-3,8-dideoxy-manno-octulosonate cytidylyltransferase, gene kdsB (Shewana3_1906), UniProt A0KWG8, EC 2.7.7.90
  8-amino-3,8-dideoxy-alpha-D-manno-octulosonate + CTP = CMP-8-amino-3,8-dideoxy-alpha-D-manno-oct-2-ulosonate + diphosphate [RHEA:49284]
  Location: Cytoplasm
  Function: Activates KDO8N (a required 8-carbon sugar) for incorporation into bacterial lipopolysaccharide in the Shewanella genus.
  Evidence for the pathway: by sequence model

Pathway: lipopolysaccharide biosynthesis (bacterial outer membrane biogenesis) in Shewanella sp. (strain ANA-3).
